One subsystem of Ankrah2021 - Genome scale metabolic model of Drosophila gut microbe Lactobacillus plantarum (BioModels MODEL2002040006), a genome-scale metabolic model of Lactiplantibacillus plantarum: 1 reaction and 2 genes.

1. AKGTA3, EC 2.6.1.27
   2-Oxoglutarate + L-Tryptophan <-> L-Glutamate + Indolepyruvate  (cytoplasm)
   Genes: LpDm1_1295 or LpDm1_0646

Genes: LpDm1_1295, LpDm1_0646

Subsystem: Tryptophan metabolism